SIRT2: pathway-derived functional interactions
Reactome functional interaction network. Organism: Homo sapiens.

- SIRT2 acts on [catalysis] ANKLE2.
- SIRT2 is acted on by [expression control] ETS1, NFKB1, NFYA, NFYB, SIX5, YY1, ZNF263.
- SIRT2 is functionally linked, without direction, to [same complex, shared input] HOXA10, TUBA1B, TUBB2A.